# Helsmoortel-van der Aa syndrome
KEGG disease H02365
Also called: Mental retardation, autosomal dominant 28
Category: Congenital malformation

Helsmoortel-van der Aa syndrome (HVDAS) is an autism spectrum disorder (ASD), accompanied with intellectual disability and facial dysmorphisms. It has been reported that HVDAS is caused by mutations in ADNP, a transcription factor involved in the SWI/SNF remodeling complex.

[Genes]
ADNP (activity dependent neuroprotector homeobox)

[Parent group]
Autosomal dominant intellectual developmental disorder

[Classification]
Human diseases in ICD-11 classification > 20 Developmental anomalies > LD90  Conditions with disorders of intellectual development as a relevant clinical feature

[Cross-references]
ICD-11: LD90.Y
MeSH: C000730394
OMIM: 615873

[References]
Helsmoortel C et al. A SWI/SNF-related autism syndrome caused by de novo mutations in ADNP. Nat Genet 46:380-4 (2014) doi:10.1038/ng.2899
Pescosolido MF et al. Expansion of the clinical phenotype associated with mutations in activity-dependent neuroprotective protein. J Med Genet 51:587-9 (2014) doi:10.1136/jmedgenet-2014-102444
